# Benign Infantile Myoclonic Epilepsy
Organism: Homo sapiens
Source: DisGeNet, disease

Members (8):
1. PMP22, POMC, RAPGEF2, SAMD12, SCN1A, SCN9A, STXBP1, TNRC6A